Glutamyl-tRNA reductase (hemA, PA4666); also called GluTR

Organism: Pseudomonas aeruginosa PAO1
General function: Involved in glutamyl-tRNA reductase activity
Specific function: Catalyzes the NADPH-dependent reduction of glutamyl- tRNA(Glu) to glutamate 1-semialdehyde (GSA). In the absence of NADPH, exhibits substrate esterase activity, leading to the release of glutamate from tRNA

Reactions
L-Glutamyl-tRNA(Glu) + NADPH + Hydrogen ion + tRNA(Glu) <=> (S)-4-Amino-5-oxopentanoate + tRNA(Glu) + NADP + L-Glutamyl-tRNA(Glu)
8 L-glutamyl-tRNA(Glu) + 8 NADPH => 8 tRNA(Glu) + 8 NADP + 8 (S)-4-Amino-5-oxopentanoate
L-Glutamyl-tRNA(Glu) + Hydrogen ion + NADPH => (S)-4-Amino-5-oxopentanoate + NADP + tRNA (Glu)
(S)-4-Amino-5-oxopentanoate + NADP + tRNA(Glu) => L-glutamyl-tRNA(Glu) + NADPH
(S)-4-amino-5-oxopentanoate + a tRNAglu + NADP+ <= an L-glutamyl-[tRNAGlu] + NADPH

Metabolites
(S)-4-Amino-5-oxopentanoate; Hydrogen ion; L-Glutamyl-tRNA(Glu); NADP; NADPH

Gene Ontology
Component: cell part; cytoplasm; intracellular part
Function: binding; catalytic activity; glutamyl-tRNA reductase activity; NADP or NADPH binding; nucleotide binding; oxidoreductase activity; oxidoreductase activity, acting on CH-OH group of donors; oxidoreductase activity, acting on the aldehyde or oxo group of donors; oxidoreductase activity, acting on the aldehyde or oxo group of donors, NAD or NADP as acceptor; oxidoreductase activity, acting on the CH-OH group of donors, NAD or NADP as acceptor; shikimate 5-dehydrogenase activity
Process: biosynthetic process; cellular biosynthetic process; heterocycle biosynthetic process; metabolic process; oxidation reduction; tetrapyrrole biosynthetic process